mucin-13
KEGG ortholog K17298
Symbol: MUC13

Functional classification:
KEGG Orthology (KO) > Brite Hierarchies > Protein families: genetic information processing > Membrane trafficking
KEGG Orthology (KO) > Brite Hierarchies > Protein families: signaling and cellular processes > Exosome
Membrane trafficking > Others > Mucins > Membrane bound mucins
Exosome > Exosomal proteins > Exosomal proteins of colorectal cancer cells

Genes in model organisms:
Homo sapiens (human): MUC13
Mus musculus (house mouse): Muc13
Rattus norvegicus (rat): Muc13

References:
Williams SJ et al. Muc13, a novel human cell surface mucin expressed by epithelial and hemopoietic cells. J Biol Chem 276:18327-36 (2001) doi:10.1074/jbc.M008850200
